One subsystem of Published model mus_musculus, a genome-scale metabolic model of an organism that the file does not name: 7 reactions.
The model file names no subsystems; reactions are grouped by the subsystem or pathway that their identifiers have in BiGG, VMH, KEGG or MetaCyc, so a group may be only a fragment of its pathway.

1. R05925
   UDP-D-xylose + Protein serine => UDP + (Xyl)1(Ser)1  (cytosol)

2. R05926
   UDP-D-galactose + (Xyl)1(Ser)1 => UDP + (Gal)1(Xyl)1(Ser)1  (cytosol)

3. R05927
   UDP-D-galactose + (Gal)1(Xyl)1(Ser)1 => UDP + (Gal)2(Xyl)1(Ser)1  (cytosol)

4. R05928
   (Gal)2(Xyl)1(Ser)1 + UDP-D-glucuronate => UDP + (Gal)2(GlcA)1(Xyl)1(Ser)1  (cytosol)

5. R05929
   (Gal)2(GlcA)1(Xyl)1(Ser)1 + UDP-N-acetyl-D-galactosamine => UDP + (Gal)2(GalNAc)1(GlcA)1(Xyl)1(Ser)1  (cytosol)

6. R05931
   (Gal)2(GalNAc)1(GlcA)1(Xyl)1(Ser)1 + UDP-D-glucuronate => UDP + (Gal)2(GalNAc)1(GlcA)2(Xyl)1(Ser)1  (cytosol)

7. R05932
   (Gal)2(GalNAc)1(GlcA)2(Xyl)1(Ser)1 + UDP-N-acetyl-D-galactosamine => UDP + (Gal)2(GalNAc)2(GlcA)2(Xyl)1(Ser)1  (cytosol)

Subsystem: Glycosaminoglycan biosynthesis - chondroitin sulfate / dermatan sulfate